EC 1.4.1.21: aspartate dehydrogenase (BRENDA) (part 2 of 2)
Reaction: 2-iminosuccinate + H2O = oxaloacetate + NH3

Protein in Bradyrhizobium japonicum: studied in [Kuvaeva 2013]
Natural substrates and products in Bradyrhizobium japonicum: L-aspartate + H2O + NAD(P)+ <=> oxaloacetate + NH3 + NAD(P)H + H+ [Kuvaeva 2013]
Substrates and products in Bradyrhizobium japonicum: L-aspartate + H2O + NAD+ <=> oxaloacetate + NH3 + NADH + H+ [Kuvaeva 2013]; L-aspartate + H2O + NADP+ <=> oxaloacetate + NH3 + NADPH + H+ [Kuvaeva 2013]; the enzyme catalyzes in vitro the reductive amination of oxaloacetate to L-aspartate by an order faster than the deamination reaction [Kuvaeva 2013]; oxaloacetate + NH3 + NADH + H+ <=> L-aspartate + H2O + NAD+ [Kuvaeva 2013]; oxaloacetate + NH3 + NADPH + H+ <=> L-aspartate + H2O + NADP+ [Kuvaeva 2013]
Cofactors in Bradyrhizobium japonicum: NAD+ [Kuvaeva 2013]; NADH [Kuvaeva 2013]; NADP+ [Kuvaeva 2013]; NADPH [Kuvaeva 2013]
KM in Bradyrhizobium japonicum: 0.032 mM for NADPH (pH 9.0, 28°C, recombinant enzyme) [Kuvaeva 2013]; 0.12 mM for NADP+ (pH 9.8, 28°C, recombinant enzyme) [Kuvaeva 2013]; 0.25 mM for NADH (pH 9.0, 28°C, recombinant enzyme) [Kuvaeva 2013]; 4.3 mM for NH3 (pH 9.0, 28°C, recombinant enzyme) [Kuvaeva 2013]; 10 mM for NAD+ (pH 9.8, 28°C, recombinant enzyme) [Kuvaeva 2013]; 21 mM for oxaloacetate (pH 9.0, 28°C, recombinant enzyme) [Kuvaeva 2013]; 27 mM for L-aspartate (pH 9.8, 28°C, recombinant enzyme) [Kuvaeva 2013]
kcat in Bradyrhizobium japonicum: 3.3 s-1 for NAD+ (pH 9.8, 28°C, recombinant enzyme) [Kuvaeva 2013]; 6.2 s-1 for NADP+ (pH 9.8, 28°C, recombinant enzyme) [Kuvaeva 2013]; 7.3 s-1 for L-aspartate (pH 9.8, 28°C, recombinant enzyme) [Kuvaeva 2013]; 24.7 s-1 for NH3 (pH 9.0, 28°C, recombinant enzyme) [Kuvaeva 2013]; 26.2 s-1 for NADH (pH 9.0, 28°C, recombinant enzyme) [Kuvaeva 2013]; 41 s-1 for NADPH (pH 9.0, 28°C, recombinant enzyme) [Kuvaeva 2013]; 48 s-1 for oxaloacetate (pH 9.0, 28°C, recombinant enzyme) [Kuvaeva 2013]
kcat/KM in Bradyrhizobium japonicum: 0.28 mM-1 s-1 for L-aspartate (pH 9.8, 28°C, recombinant enzyme) [Kuvaeva 2013]; 0.33 mM-1 s-1 for NAD+ (pH 9.8, 28°C, recombinant enzyme) [Kuvaeva 2013]; 2.3 mM-1 s-1 for oxaloacetate (pH 9.0, 28°C, recombinant enzyme) [Kuvaeva 2013]; 5.7 mM-1 s-1 for NH3 (pH 9.0, 28°C, recombinant enzyme) [Kuvaeva 2013]; 53 mM-1 s-1 for NADP+ (pH 9.8, 28°C, recombinant enzyme) [Kuvaeva 2013]; 100 mM-1 s-1 for NADH (pH 9.0, 28°C, recombinant enzyme) [Kuvaeva 2013]; 1300 mM-1 s-1 for NADPH (pH 9.0, 28°C, recombinant enzyme) [Kuvaeva 2013]
Specific activity in Bradyrhizobium japonicum: 4.2 µmol/min/mg (purified recombinant enzyme, with L-aspartate and NADP+, pH 9.8, 28°C) [Kuvaeva 2013]
Function in Bradyrhizobium japonicum: physiological function (the amination activity of the enzyme may be important for the fixation of inorganic nitrogen) [Kuvaeva 2013]
pH optimum in Bradyrhizobium japonicum: 8-9 (amination) [Kuvaeva 2013]; 9.8 (deamination) [Kuvaeva 2013]
Temperature optimum in Bradyrhizobium japonicum: 28 °C (assay at) [Kuvaeva 2013]
Cloning in Bradyrhizobium japonicum: DNA and amino acid sequence determination and analysis, expression of His-tagged enzyme in Escherichia coli [Kuvaeva 2013]
Purification in Bradyrhizobium japonicum: recombinant His-tagged enzyme 28fold from Escherichia coli by nickel affinity chromatography [Kuvaeva 2013]
Names used in Bradyrhizobium japonicum: L-aspartate dehydrogenase [Kuvaeva 2013]

Protein in Rhodopseudomonas palustris: studied in [Kuvaeva 2013]
Natural substrates and products in Rhodopseudomonas palustris: L-aspartate + H2O + NAD(P)+ <=> oxaloacetate + NH3 + NAD(P)H + H+ [Kuvaeva 2013]
Substrates and products in Rhodopseudomonas palustris: L-aspartate + H2O + NAD+ <=> oxaloacetate + NH3 + NADH + H+ [Kuvaeva 2013]; L-aspartate + H2O + NADP+ <=> oxaloacetate + NH3 + NADPH + H+ [Kuvaeva 2013]; the enzyme catalyzes in vitro the reductive amination of oxaloacetate to L-aspartate by an order faster than the deamination reaction [Kuvaeva 2013]; oxaloacetate + NH3 + NADH + H+ <=> L-aspartate + H2O + NAD+ [Kuvaeva 2013]; oxaloacetate + NH3 + NADPH + H+ <=> L-aspartate + H2O + NADP+ [Kuvaeva 2013]
Cofactors in Rhodopseudomonas palustris: NAD+ [Kuvaeva 2013]; NADH [Kuvaeva 2013]; NADP+ [Kuvaeva 2013]; NADPH [Kuvaeva 2013]
KM in Rhodopseudomonas palustris: 0.102 mM for NADP+ (pH 9.8, 28°C, recombinant enzyme) [Kuvaeva 2013]; 0.21 mM for NADPH (pH 9.0, 28°C, recombinant enzyme) [Kuvaeva 2013]; 4.5 mM for NADH (pH 9.0, 28°C, recombinant enzyme) [Kuvaeva 2013]; 7 mM for NAD+ (pH 9.8, 28°C, recombinant enzyme) [Kuvaeva 2013]; 9.2 mM for oxaloacetate (pH 9.0, 28°C, recombinant enzyme) [Kuvaeva 2013]; 11.3 mM for NH3 (pH 9.0, 28°C, recombinant enzyme) [Kuvaeva 2013]; 13.4 mM for L-aspartate (pH 9.8, 28°C, recombinant enzyme) [Kuvaeva 2013]
kcat in Rhodopseudomonas palustris: 1.59 s-1 for NAD+ (pH 9.8, 28°C, recombinant enzyme) [Kuvaeva 2013]; 2.33 s-1 for NADP+ (pH 9.8, 28°C, recombinant enzyme) [Kuvaeva 2013]; 2.86 s-1 for L-aspartate (pH 9.8, 28°C, recombinant enzyme) [Kuvaeva 2013]; 5.2 s-1 for NADH (pH 9.0, 28°C, recombinant enzyme) [Kuvaeva 2013]; 10.3 s-1 for NH3 (pH 9.0, 28°C, recombinant enzyme) [Kuvaeva 2013]; 14.2 s-1 for oxaloacetate (pH 9.0, 28°C, recombinant enzyme) [Kuvaeva 2013]; 19 s-1 for NADPH (pH 9.0, 28°C, recombinant enzyme) [Kuvaeva 2013]
kcat/KM in Rhodopseudomonas palustris: 0.21 mM-1 s-1 for L-aspartate (pH 9.8, 28°C, recombinant enzyme) [Kuvaeva 2013]; 0.23 mM-1 s-1 for NAD+ (pH 9.8, 28°C, recombinant enzyme) [Kuvaeva 2013]; 0.91 mM-1 s-1 for NH3 (pH 9.0, 28°C, recombinant enzyme) [Kuvaeva 2013]; 1.1 mM-1 s-1 for NADH (pH 9.0, 28°C, recombinant enzyme) [Kuvaeva 2013]; 1.5 mM-1 s-1 for oxaloacetate (pH 9.0, 28°C, recombinant enzyme) [Kuvaeva 2013]; 23 mM-1 s-1 for NADP+ (pH 9.8, 28°C, recombinant enzyme) [Kuvaeva 2013]; 90 mM-1 s-1 for NADPH (pH 9.0, 28°C, recombinant enzyme) [Kuvaeva 2013]
Specific activity in Rhodopseudomonas palustris: 3.1 µmol/min/mg (purified recombinant enzyme, with L-aspartate and NADP+, pH 9.8, 28°C) [Kuvaeva 2013]
Function in Rhodopseudomonas palustris: physiological function (the amination activity of the enzyme may be important for the fixation of inorganic nitrogen) [Kuvaeva 2013]
pH optimum in Rhodopseudomonas palustris: 8-9 (amination) [Kuvaeva 2013]; 9.8 (deamination) [Kuvaeva 2013]
Temperature optimum in Rhodopseudomonas palustris: 28 °C (assay at) [Kuvaeva 2013]
Cloning in Rhodopseudomonas palustris: DNA and amino acid sequence determination and analysis, expression of His-tagged enzyme in Escherichia coli [Kuvaeva 2013]
Purification in Rhodopseudomonas palustris: recombinant His-tagged enzyme 5fold from Escherichia coli by nickel affinity chromatography [Kuvaeva 2013]
Names used in Rhodopseudomonas palustris: L-aspartate dehydrogenase [Kuvaeva 2013]

Protein in Delftia sp. Cs1-4: F6ALN7 [Li 2017]
Substrates and products in Delftia sp. Cs1-4: 2-oxoglutarate + NH3 + NAD(P)H + H+ -> L-glutamate + H2O + NAD(P)+ [Li 2017]; L-alanine + H2O + NAD(P)+ -> pyruvate + NH3 + NAD(P)H + H+ [Li 2017]; L-aspartate + H2O + NAD(P)+ -> oxaloacetate + NH3 + NAD(P)H + H+ [Li 2017]; L-glutamate + H2O + NAD(P)+ -> 2-oxoglutarate + NH3 + NAD(P)H + H+ [Li 2017]; oxaloacetate + NH3 + NAD(P)H + H+ -> L-aspartate + H2O + NAD(P)+ [Li 2017]; pyruvate + NH3 + NAD(P)H + H+ -> L-alanine + H2O + NAD(P)+ [Li 2017]
Specific activity in Delftia sp. Cs1-4: 5.1 µmol/min/mg (deamination, pH 8.2, temperature not specified in the publication) [Li 2017]; 32.8 µmol/min/mg (amination, pH 8.2, temperature not specified in the publication) [Li 2017]
Temperature optimum in Delftia sp. Cs1-4: 35 °C [Li 2017]
Cloning in Delftia sp. Cs1-4: expression in Escherichia coli [Li 2017]

Protein in Bradyrhizobium lupini: bacteroids from nodules of Lupinus luteus [Kretovich 1981]
Natural substrates and products in Bradyrhizobium lupini: oxaloacetate + NH4+ + NADH -> L-aspartate + NAD+ + H2O (biosynthesis of aspartate) [Kretovich 1981]
Substrates and products in Bradyrhizobium lupini: oxaloacetate + NH4+ + NADH -> L-aspartate + NAD+ + H2O (strictly specific for oxaloacetate and NADH, not NADPH) [Kretovich 1981]
Cofactors in Bradyrhizobium lupini: not: NADPH [Kretovich 1981]; NADH (specific for NADH) [Kretovich 1981]
Specific activity in Bradyrhizobium lupini: 0.75 µmol/min/mg (bacteroid extract of Lupinus luteus nodules) [Kretovich 1981]
pH optimum in Bradyrhizobium lupini: 6 [Kretovich 1981]
Names used in Bradyrhizobium lupini: NAD-dependent aspartate dehydrogenase [Kretovich 1981]; NADH2-dependent aspartate dehydrogenase [Kretovich 1981]

Protein in Cupriavidus necator JMP 134-1: studied in [Li 2012]; Q46VA0 (gene B3576) [Li 2011b]
Natural substrates and products in Cupriavidus necator JMP 134-1: L-aspartate + H2O + NAD(P)+ <=> oxaloacetate + NH3 + NAD(P)H + H+ [Li 2012, Li 2011b]; the wild-type strain synthesizes 3-hydroxy-polybutyrate from fructose or L-Asp, while the enzyme knockout mutant strain does not [Li 2011b]
Substrates and products in Cupriavidus necator JMP 134-1: L-aspartate + H2O + NAD+ <=> oxaloacetate + NH3 + NADH + H+ [Li 2012, Li 2011b]; L-aspartate + H2O + NADP+ <=> oxaloacetate + NH3 + NADPH + H+ [Li 2012, Li 2011b]; AspDH catalysis involves the transfer of pro-R (A-type) hydrogen from the nicotinamide moiety of the reduced coenzyme. AspDHs exhibit a characteristically narrow substrate range, with exclusive activity for L-Asp and oxaloacetate [Li 2012]; oxaloacetate + NH3 + NADH + H+ <=> L-aspartate + H2O + NAD+ [Li 2012, Li 2011b]

Protein in Klebsiella pneumoniae IFO 13541: studied in [Li 2012]
Natural substrates and products in Klebsiella pneumoniae IFO 13541: L-aspartate + H2O + NAD(P)+ <=> oxaloacetate + NH3 + NAD(P)H + H+ [Li 2012]
Substrates and products in Klebsiella pneumoniae IFO 13541: L-aspartate + H2O + NAD+ <=> oxaloacetate + NH3 + NADH + H+ [Li 2012]; L-aspartate + H2O + NADP+ <=> oxaloacetate + NH3 + NADPH + H+ [Li 2012]; AspDH catalysis involves the transfer of pro-R (A-type) hydrogen from the nicotinamide moiety of the reduced coenzyme. AspDHs exhibit a characteristically narrow substrate range, with exclusive activity for L-Asp and oxaloacetate [Li 2012]; oxaloacetate + NH3 + NADH + H+ <=> L-aspartate + H2O + NAD+ [Li 2012]

Protein in Klebsiella pneumoniae MGH 78578: subsp. pneumoniae, gene KPN_03362 [Li 2012]
Natural substrates and products in Klebsiella pneumoniae MGH 78578: L-aspartate + H2O + NAD(P)+ <=> oxaloacetate + NH3 + NAD(P)H + H+ [Li 2012]
Substrates and products in Klebsiella pneumoniae MGH 78578: L-aspartate + H2O + NAD+ <=> oxaloacetate + NH3 + NADH + H+ [Li 2012]; L-aspartate + H2O + NADP+ <=> oxaloacetate + NH3 + NADPH + H+ [Li 2012]; AspDH catalysis involves the transfer of pro-R (A-type) hydrogen from the nicotinamide moiety of the reduced coenzyme. AspDHs exhibit a characteristically narrow substrate range, with exclusive activity for L-Asp and oxaloacetate [Li 2012]; oxaloacetate + NH3 + NADH + H+ <=> L-aspartate + H2O + NAD+ [Li 2012]

Protein in Klebsiella pneumoniae 34618: studied in [Li 2017]
Substrates and products in Klebsiella pneumoniae 34618: 2-oxoglutarate + NH3 + NAD(P)H + H+ -> L-glutamate + H2O + NAD(P)+ [Li 2017]; L-alanine + H2O + NAD(P)+ -> pyruvate + NH3 + NAD(P)H + H+ [Li 2017]; L-aspartate + H2O + NAD(P)+ -> oxaloacetate + NH3 + NAD(P)H + H+ [Li 2017]; L-glutamate + H2O + NAD(P)+ -> 2-oxoglutarate + NH3 + NAD(P)H + H+ [Li 2017]; oxaloacetate + NH3 + NAD(P)H + H+ -> L-aspartate + H2O + NAD(P)+ [Li 2017]

Protein in Bradyrhizobium lupini 359a: bacteroids from nodules of Lupinus luteus [Kretovich 1981]
Natural substrates and products in Bradyrhizobium lupini 359a: oxaloacetate + NH4+ + NADH -> L-aspartate + NAD+ + H2O (biosynthesis of aspartate) [Kretovich 1981]
Substrates and products in Bradyrhizobium lupini 359a: oxaloacetate + NH4+ + NADH -> L-aspartate + NAD+ + H2O (strictly specific for oxaloacetate and NADH, not NADPH) [Kretovich 1981]

References:
[Kretovich 1981] Kretovich, W.L.; Kariakina, T.I.; Weinova, M.K.; Sidelnikova, L.I.; Kazakova, O.W. The synthesis of aspartic acid in Rhizobium lupini bacteroids (1981), Plant Soil, 61, 145-156.
[Kuvaeva 2013] Kuvaeva, T.; Katashkina, J.; Kivero, A.; Smirnov, S. Novel NADPH-dependent L-aspartate dehydrogenases from the mesophilic nitrogen-fixing bacteria Rhodopseudomonas palustris and Bradyrhizobium japonicum (2013), Appl. Biochem. Microbiol., 49, 136-143.
[Li 2012] Li, Y.; Ogola, H.J.; Sawa, Y. L-aspartate dehydrogenase: features and applications (2012), Appl. Microbiol. Biotechnol., 93, 503-516.
[Li 2011b] Li, Y.; Ishida, M.; Ashida, H.; Ishikawa, T.; Shibata, H.; Sawa, Y. A non-NadB type L-aspartate dehydrogenase from Ralstonia eutropha strain JMP134: molecular characterization and physiological functions (2011), Biosci. Biotechnol. Biochem., 75, 1524-1532.
[Li 2017] Li, H.; Zhu, T.; Miao, L.; Zhang, D.; Li, Y.; Li, Q.; Li, Y. Discovery of novel highly active and stable aspartate dehydrogenases (2017), Sci. Rep., 7, 7881 .